Pathway figure: Cell cycle arrest in senescent cells
Paper: The emerging role of senescent cells in tissue homeostasis and pathophysiology. Kaoru Tominaga. Pathobiol Aging Age Relat Dis. 2015;5:10.3402/pba.v5.27743. PMC4439419, F1
Candidate Homo sapiens genes, from OCR of the figure and alias matching: APC, CDK2, CDK6, CDK4
Candidate Mus musculus genes, from OCR of the figure and alias matching: Apc, Cdk2, Cdk6, Cdk4

Caption: Schematic diagram of cell cycle arrest in senescent cells. (a) Diploid senescent cells. In response to various intrinsic and extrinsic stimuli such as telomere erosion, DNA damage, oxidative stress, and activated oncogene overexpression, cells enter a senescent state. In senescent cells, CDK inhibitors, p21 and p16, are upregulated and the Rb protein is maintained in the active state. Active Rb inhibits the transition from the G1 to S phase of the cell cycle. (b) Tetraploid senescent cells. At the G2 phase of cell cycle, the p53/p21 pathway is activated in the cells exposed to senescence, inducing stimuli. APC/CCdh1 is prematurely activated via the accumulation of p21, and mitosis skip occurs in these cells. The Rb family of proteins is also important for the induction and maintenance of senescence.
